Reaction: single-stranded DNA (CHEBI:9160) => single-stranded DNA (CHEBI:9160)

Catalytic residues:
- Glu7 (Glu7 in PDB 1d6m chain A, CATH 3.40.50.140): hydrogen bond acceptor, hydrogen bond donor, metal ligand, proton acceptor, proton donor
- Tyr328 (Tyr328 in PDB 1d6m chain A, CATH 1.10.290.10): hydrogen bond acceptor, nucleofuge, nucleophile
- Arg330 (Arg330 in PDB 1d6m chain A, CATH 1.10.290.10): electrostatic stabiliser, hydrogen bond donor
- Asp105 (Asp105 in PDB 1d6m chain A, CATH 3.40.50.140): metal ligand
- Lys8 (Lys8 in PDB 1d6m chain A, CATH 3.40.50.140): electrostatic stabiliser, hydrogen bond donor
- Asp103 (Asp103 in PDB 1d6m chain A, CATH 3.40.50.140): metal ligand

Mechanism proposal 1 (rating 3 of 3): The Tyr328 acts as a nucleophile towards the phosphorous of the DNA molecule, forming a pentavalent transition state before eliminating the 5' DNA with concomitant deprotonation of Glu7. The DNA uncoils before Glu7 can deprotonate the 5'-OH, which initiates a nucleophilic attack upon the phosphorous atom. This again proceeds through a pentavalent transition state before eliminating Tyr328 and restoring the enzyme active site. The reaction requires Mg(II), which is bound by acidic glutamine residues. The metal's importance is shown by the detrimental effect to binding and activity brought about by mutation at these sites, however the role of the Mg as either structurally or catalytically essential is still uncertain.
Step 1. Tyr328 acts as a nucleophile, attacking the phosphorous of the DNA molecule, which proceeds through a pentavalent transition state, before eliminating the 5' DNA, with concomitant deprotonation of Glu7.
Step 2. The DNA uncoils before Glu7 deprotonates the 5'-OH, which initiates a nucleophilic attack upon the phosphorous atom, which proceeds through a pentavalent transition state, before eliminating Tyr328.
Chemical components: enzyme-substrate complex formation, intermediate terminated, overall product formed, bimolecular nucleophilic substitution, native state of enzyme regenerated, enzyme-substrate complex cleavage, intermediate collapse, overall reactant used, intermediate formation, proton transfer
References: (PMID:12007989); (PMID:11429611); (PMID:18186484); (PMID:20210704); (PMID:21482796); (PMID:21478161); (PMID:9497321)

The enzyme is DNA topoisomerase (type III) (EC 5.6.2.1), M-CSA entry 64. Reference protein: topB (P14294) of Escherichia coli (strain K12).
Topoisomerases catalyse the winding and unwinding of super-coiled DNA, a process vital during DNA replication, transcription and repair. Type I topoisomerases reversibly cut one strand of the DNA helix, and can only relax supercoils. Analysis of sequence and mutagenesis data indicates that the type Ia topoisomerases (those found in prokaryotes, and the example given here) may be related to the major family of type II topoisomerases (found in all life apart from some archaea). Type II topoisomerases cut both strands and can either relax or tighten super-coils, but require ATP hydrolysis for catalytic turnover. All topoisomerases recorded form an intermediate with a tyr-DNA covalent bond during catalysis.
